Reaction: 3-hydroxydocosanoyl-CoA = (2E)-docosenoyl-CoA + H2O
Not balanced or not checked.
Compounds:
- 3-hydroxydocosanoyl-CoA (MNXM1091770; biggM:3hdcscoa)
- (2E)-docosenoyl-CoA (MNXM1092902; biggM:docos2coa)
- H2O (WATER; mnx:WATER), H2O, charge 0, SMILES [H]O[H]

The same reaction in each source database:
- BiGG: H2O H2O + (2E)-docosenoyl-CoA = 3-hydroxydocosanoyl-CoA

Names: Very-long-chain (3R)-3-hydroxyacyl-CoA dehydratase (22:0 forming)

Source identifiers: BiGG 3HAD220_c
MetaNetX MNXR153929
